Reaction class: C1b-C8x:*-*:C5a+C5a-C8y+C8y; C1b-C8x:*-*:C5a+C5a-C8y+C8y; C1b-C8y:*-C8y:C5a+C5a-C5a+C8y; C5a-C8y:*-*:C1b+C1b+O5a-C8x+C8x+O1a; C5a-C8y:*-*:C1b+C1b+O5a-C8x+C8y+O1a; C5a-C8y:O5a+*-*+C8y:C1b+C1b-C1b+C8x
KEGG reaction class RC02547 (atom-type changes at the reaction centre, the different atoms and the matched atoms)

## Substrate-product pairs
- 3,5,7,9,11,13,15,17,19-Nonaoxo-eicosanoyl-[acp] / 7,12-Decaketide intermediate 1

## Reactions
- 3,5,7,9,11,13,15,17,19-Nonaoxo-eicosanoyl-[acp] <=> 7,12-Decaketide intermediate 1 + H2O (R09268)

## Pathways
- Metabolic pathways (rn01100)
- Biosynthesis of secondary metabolites (rn01110)

## Orthologs
- C7-C12 aromatase (ARO/CYC) [EC:4.2.1.-] (K15885)
